# (9Z,11E,15Z)-(13S)-hydroperoxyoctadeca-9,11,15-trienoate 12,13-hydro-lyase [(9Z,15Z)-(13S)-12,13-epoxyoctadeca-9,11,15-trienoate-forming]
KEGG reaction R07863

Equation:
13(S)-HPOT <=> (9Z,15Z)-(13S)-12,13-Epoxyoctadeca-9,11,15-trienoic acid + H2O

Compounds:
* H2O (C00001, H2O)
* (9Z,15Z)-(13S)-12,13-Epoxyoctadeca-9,11,15-trienoic acid (C04672, C18H28O3)
* 13(S)-HPOT (C04785, C18H30O4)

Substrate-product pairs:
* (9Z,15Z)-(13S)-12,13-Epoxyoctadeca-9,11,15-trienoic acid / 13(S)-HPOT (RC02105)

Pathways:
* alpha-Linolenic acid metabolism (map00592)
* Metabolic pathways (map01100)
* Biosynthesis of secondary metabolites (map01110)

Modules:
* Jasmonic acid biosynthesis (M00113)

Enzymes:
* hydroperoxide dehydratase (EC 4.2.1.92)

Orthologs:
* hydroperoxide dehydratase (AOS, CYP74A, K01723): Arabidopsis AOS

Cross-references:
* RHEA: 25077
